EC 2.3.3.8: ATP citrate synthase (BRENDA) (part 1 of 4)
Reaction: ADP + phosphate + acetyl-CoA + oxaloacetate = ATP + citrate + CoA
Class: Transferases > Acyltransferases > Acyl groups converted into alkyl groups on transfer
Synonyms: ACL, ACL1, ACL2, ACLA, ACLB, ACLY, adenosine triphosphate citrate lyase, ATP citrate (pro-S)-lyase, ATP citrate lyase, ATP citrate lyase isoform 2, ATP-citrate lyase, ATP-citric lyase, ATP:citrate lyase, ATP:citrate oxaloacetate lyase ((pro-3S)-CH2COO--> acetyl-CoA) (ATP-dephosphorylating), ATP:citrate oxaloacetate-lyase (pro-3S-CH2COO->acetyl-CoA, ATP dephosphorylating), ATP:citrate oxaloacetate-lyase CoA-acetylating and ATP-dephosphorylating, Citrate cleavage enzyme, citrate-ATP lyase, citric cleavage enzyme, EC 4.1.3.8
BRENDA pathways: citric acid cycle
KEGG pathways: Biosynthesis of secondary metabolites; Microbial metabolism in diverse environments
MetaCyc pathways: acetyl-CoA biosynthesis from citrate; reductive TCA cycle I

Spector, L.B. Citrate cleavage and related enzymes (1972), The Enzymes, 3rd Ed. (Boyer, P. D. , ed. ), 7, 357-389.
Organisms: Bos taurus, Columba livia, Gallus gallus, Oryctolagus cuniculus, Rattus norvegicus, Sus scrofa
Reaction and mechanism: ADP + phosphate + acetyl-CoA + oxaloacetate = ATP + citrate + CoA (mechanism) [Rattus norvegicus]
Substrates and products: ADP + phosphate + acetyl-CoA + oxaloacetate <=> ATP + citrate + CoA [Rattus norvegicus]; ATP + citrate + CoA -> ADP + phosphate + acetyl-CoA + oxaloacetate [Sus scrofa, Bos taurus, Oryctolagus cuniculus, Columba livia]; ATP + citrate + CoA -> ADP + phosphate + acetyl-CoA + oxaloacetate (specific for citrate) [Gallus gallus, Rattus norvegicus]; ATP + citrate + CoA <=> ADP + phosphate + acetyl-CoA + oxaloacetate (specific for citrate) [Rattus norvegicus]
Activators (+): 6-8 very reactive sulfhydryl groups appear to be essential for activity [Rattus norvegicus]
KM: 0.0098 mM for acetyl-CoA [Rattus norvegicus]; 0.177 mM for oxaloacetate [Rattus norvegicus]; 0.178 mM for ATP [Rattus norvegicus]; 0.588 mM for citrate [Rattus norvegicus]; 1.49 mM for phosphate [Rattus norvegicus]
Source tissue: brain [Gallus gallus, Rattus norvegicus, Bos taurus]; heart [Sus scrofa]; liver [Gallus gallus, Rattus norvegicus, Columba livia]
Oxidation stability: rapid loss of activity in air at 3°C in Tris buffer [Rattus norvegicus]

Evans, C.T.; Ratledge, C. Possible regulatory roles of ATP:citrate lyase, malic enzyme, and AMP deaminase in lipid accumulation by Rhodsporidium toruloides CBS 14 (1985), Can. J. Microbiol., 31, 1000-1005.
Organisms: Rhodotorula toruloides, Rhodotorula toruloides CBS 13
Protein: CBS 13 [Rhodotorula toruloides, Rhodotorula toruloides CBS 13]
Substrates and products: ATP + citrate + CoA -> ADP + phosphate + acetyl-CoA + oxaloacetate (specific for ATP) [Rhodotorula toruloides, Rhodotorula toruloides CBS 13]
Activators (+): NH4+ (95% stimulation) [Rhodotorula toruloides]
Inhibitors (-): ADP [Rhodotorula toruloides]; D-glucose 6-phosphate [Rhodotorula toruloides]; oleoyl-CoA [Rhodotorula toruloides]; palmitoyl-CoA [Rhodotorula toruloides]
KM: 0.15 mM for ATP [Rhodotorula toruloides]; 0.19 mM for citrate [Rhodotorula toruloides]
Molecular weight: 480000 Da (gel filtration) [Rhodotorula toruloides]
pH optimum: 8-8.5 [Rhodotorula toruloides]
Purification: partial [Rhodotorula toruloides]

Houston, B.; Nimmo, H.G. Effects of phosphorylation on the kinetic properties of rat liver ATP-citrate lyase (1985), Biochim. Biophys. Acta, 844, 233-239.
Organisms: Rattus norvegicus
Substrates and products: ATP + citrate + CoA -> ADP + phosphate + acetyl-CoA + oxaloacetate
Source tissue: liver
Post-translational modification: side-chain modification (phosphoprotein); side-chain modification (maximum level of phosphorylation is 2 mol phosphate per mol of tetramer, phosphorylation can affect the activity of the enzyme)

Wraight, C.; Day, A.; Hoogenraad, N.; Scopes, R. A two-step purification of ATP-citrate lyase from rat liver and its use in a fluorometric assay for N-acetylglutamate synthetase (1985), Anal. Biochem., 144, 604-609.
Organisms: Rattus norvegicus
Substrates and products: ATP + citrate + CoA -> ADP + phosphate + acetyl-CoA + oxaloacetate
Source tissue: liver
Purification: liver enzyme
Application: analysis (coupled fluorometric assay for EC 2.3.1.1 based on coupling coenzyme A production to the oxidation of NADH via ATP-citrate lyase and malate dehydrogenase)

Houston, B.; Nimmo, H.G. Purification and some kinetic properties of rat liver ATP citrate lyase (1984), Biochem. J., 224, 437-443.
Organisms: Rattus norvegicus
Reaction and mechanism: ADP + phosphate + acetyl-CoA + oxaloacetate = ATP + citrate + CoA (double-displacement mechanism with a phosphoenzyme intermediate)
Natural substrates and products: ATP + citrate + CoA -> ADP + phosphate + acetyl-CoA + oxaloacetate (the enzyme catalyzes the first cytoplasmic step in the synthesis of long-chain fatty acids in mammalian tissues)
Substrates and products: ATP + citrate + CoA -> ADP + phosphate + acetyl-CoA + oxaloacetate
Specific activity: 13.6 µmol/min/mg
Source tissue: liver
Subunits: x * 123000, SDS-PAGE
Molecular weight: 123000 Da (x * 123000, SDS-PAGE); 500000 Da (non-denaturing PAGE)
Purification: liver enzyme

Boulton, C.A.; Ratledge, C. Partial purification and some properties of ATP:citrate lyase from the oleaginous yeast Lipomyces starkeyi (1983), J. Gen. Microbiol., 129, 2863-2869.
Organisms: Lipomyces starkeyi, Lipomyces starkeyi CBS 1809
Protein: CBS 1809 [Lipomyces starkeyi, Lipomyces starkeyi CBS 1809]
Substrates and products: ATP + citrate + CoA -> ADP + phosphate + acetyl-CoA + oxaloacetate (specific for ATP) [Lipomyces starkeyi, Lipomyces starkeyi CBS 1809]
Metals and ions: Co2+ (37.1% of the activation with Mg2+ at 10 mM) [Lipomyces starkeyi]; Mg2+ (required) [Lipomyces starkeyi]; Mn2+ (22.6% of the activation with Mg2+ at 10 mM) [Lipomyces starkeyi]
Inhibitors (-): lauroyl-CoA (10 mM, 52% inhibition) [Lipomyces starkeyi]; myristoyl-CoA (10 mM, 5% inhibition) [Lipomyces starkeyi]; oleoyl-CoA (10 mM, 21% inhibition) [Lipomyces starkeyi]; palmitoyl-CoA (10 mM, 5% inhibition) [Lipomyces starkeyi]; stearoyl-CoA (10 mM, 45% inhibition) [Lipomyces starkeyi]
KM: 0.07 mM for citrate [Lipomyces starkeyi]; 0.135 mM for ATP [Lipomyces starkeyi]
Specific activity: 0.922 µmol/min/mg [Lipomyces starkeyi]
Molecular weight: 510000 Da (gel filtration) [Lipomyces starkeyi]
pH optimum: 8.2-8.6 [Lipomyces starkeyi]
pH range: 7.3-9.5 (about 50% of maximal activity at pH 7.3 and at pH 9.5) [Lipomyces starkeyi]
Stability: ATP and citrate stabilize [Lipomyces starkeyi]
Storage: 4°C, 50 mM Tris-HCl, pH 7.5, 1 mM MgCl2, 10 mM 2-mercaptoethanol, 83% loss of activity after 48 h. 52% loss of activity in presence of 1 mM ATP. 30% loss of activity in presence of 20 mM citrate, 9% loss of activity in presence of 1 mM ATP and 20 mM citrate [Lipomyces starkeyi]

Szutowicz, A.; Srere, P.A. Purification and some properties of ATP-citrate lyase from rat brain (1983), Arch. Biochem. Biophys., 221, 168-174.
Organisms: Rattus norvegicus
Substrates and products: ATP + citrate + CoA -> ADP + phosphate + acetyl-CoA + oxaloacetate
Source tissue: brain (the enzyme from brain is similar or identical to that present in liver); liver (the enzyme from brain is similar or identical to that present in liver)
Subunits: x * 110000, SDS-PAGE
Molecular weight: 110000 Da (x * 110000, SDS-PAGE)
Purification: brain enzyme

Antranikian, G.; Herzberg, C.; Gottschalk, G. Characterization of ATP citrate lyase from Chlorobium limicola (1982), J. Bacteriol., 152, 1284-1287.
Organisms: Chlorobium limicola
Reaction and mechanism: ADP + phosphate + acetyl-CoA + oxaloacetate = ATP + citrate + CoA (citrate cleavage is of the si-type)
Substrates and products: ATP + citrate + CoA -> ADP + phosphate + acetyl-CoA + oxaloacetate
Metals and ions: Co2+ (can partially replace Mg2+); Mg2+ (optimal concentration 4 mM, divalent cation required); Mn2+ (can partially replace Mg2+)
Inhibitors (-): ADP; citrate; CTP; dATP (weak); DL-isocitrate; dTTP; Fluorocitrate; GTP; oxaloacetate; tricarballylate; UTP
Ki: 0.018 mM for ADP; 0.18 mM for oxaloacetate
KM: 0.065 mM for ATP; 0.077 mM for CoA; 0.225 mM for citrate
Molecular weight: 240000 Da (sucrose density gradient centrifugation)
pH optimum: 8.5
Purification: partial

Redshaw, J.C.; Loten, E.G. A rapid purification of hepatic ATP citrate lyase using blue Sepharose (1981), FEBS Lett., 123, 261-264.
Organisms: Rattus norvegicus
Substrates and products: ATP + citrate + CoA -> ADP + phosphate + acetyl-CoA + oxaloacetate
Source tissue: liver
Subunits: x * 105000, SDS-PAGE
Molecular weight: 105000 Da (x * 105000, SDS-PAGE)
Purification: liver enzyme

Guy, P.S.; Cohen, P.; Hardie, D.G. Purification and physicochemical properties of ATP citrate (pro-3S) lyase from lactating rat mammary gland and studies of its reversible phosphorylation (1981), Eur. J. Biochem., 114, 399-405.
Organisms: Rattus norvegicus
Substrates and products: ATP + citrate + CoA -> ADP + phosphate + acetyl-CoA + oxaloacetate
KM: 0.011 mM for CoA (phosphorylated enzyme); 0.18 mM for citrate (phosphorylated enzyme); 0.57 mM for ATP (phosphorylated enzyme)
Source tissue: mammary gland (lactating)
Post-translational modification: side-chain modification (phosphoprotein); side-chain modification (contains 2 mol phosphate per mol of tetramer); side-chain modification (regulation of the enzyme by reversible phosphorylation. The enzyme which has been phosphorylated by cyclic-AMP-dependent protein kinase, can be completely dephosphorylated by incubation with either protein phosphatase 1 or protein phosphatase 2)
Subunits: tetramer (4 * 116000, SDS-PAGE)
Molecular weight: 116000 Da (4 * 116000, SDS-PAGE); 473000 Da (equilibrium sedimentation)
Purification: mammary gland

Hoffmann, G.E.; Andres, H.; Weiss, L.; Kreisel, C.; Sander, R. Properties and organ distribution of ATP citrate (pro-3S)-lyase (1980), Biochim. Biophys. Acta, 620, 151-158.
Organisms: Gallus gallus, Homo sapiens, Rattus norvegicus
Substrates and products: ATP + citrate + CoA -> ADP + phosphate + acetyl-CoA + oxaloacetate [Gallus gallus, Homo sapiens, Rattus norvegicus]
KM: 0.011 mM for CoA [Homo sapiens, Rattus norvegicus]; 0.12 mM for citrate [Homo sapiens]; 1.3 mM for citrate [Homo sapiens]
Source tissue: adipose tissue [Homo sapiens, Rattus norvegicus]; adipose tissue (low activity) [Gallus gallus]; adrenal gland [Homo sapiens, Rattus norvegicus]; colon [Gallus gallus, Homo sapiens, Rattus norvegicus]; ileum [Gallus gallus, Homo sapiens, Rattus norvegicus]; jejunum [Gallus gallus, Homo sapiens, Rattus norvegicus]; liver [Gallus gallus, Homo sapiens, Rattus norvegicus]
Storage: -20°C, pH 8 stable for 4 months [Homo sapiens]

Hoffmann, G.E.; Kraupe, P.; Weiss, L.; Wittmann, J. Avian ATP citrate (pro-3S)-lyase (1980), Hoppe-Seyler's Z. Physiol. Chem., 361, 1117-1119.
Organisms: Columba livia, Gallus gallus, Rattus norvegicus
Natural substrates and products: ATP + citrate + CoA -> ADP + phosphate + acetyl-CoA + oxaloacetate (enzyme is induced by starvation-refeeding regimen) [Columba livia]; ATP + citrate + CoA -> ADP + phosphate + acetyl-CoA + oxaloacetate (one of the key enzymes of lipogenesis) [Gallus gallus, Rattus norvegicus, Columba livia]
Substrates and products: ATP + citrate + CoA -> ADP + phosphate + acetyl-CoA + oxaloacetate [Gallus gallus, Rattus norvegicus, Columba livia]
Source tissue: adipose tissue [Rattus norvegicus]; adipose tissue (low activity) [Gallus gallus]; brain [Gallus gallus, Rattus norvegicus]; colon [Gallus gallus, Rattus norvegicus]; intestine [Gallus gallus]; influence of different feeding regimens on the specific activities of the enzyme in different tissues [Gallus gallus]
Purification: partial [Columba livia]

Ivanovsky, R.N.; Sintsov, N.V.; Kondratieva, E.N. ATP-linked citrate lyase activity in the green sulfur bacterium Chlorobium limicola forma thiosulfatophilum (1980), Arch. Microbiol., 128, 239-241.
Organisms: Chlorobium limicola
Protein: forma thiosulfatophilum, strain IC and strain L
Substrates and products: ATP + citrate + CoA -> ADP + phosphate + acetyl-CoA + oxaloacetate
Metals and ions: Mg2+ (activates)
Inhibitors (-): Ca2+
Source tissue: culture condition:acetate-grown cell (as well as in autotrophically grown cells); culture condition:L-glucose-grown cell (as well as in autotrophically grown cells)
pH optimum: 8.5

Ranganathan, N.S.; Srere, P.A.; Linn, T.C. Comparison of phospho- and dephospho-ATP citrate lyase (1980), Arch. Biochem. Biophys., 204, 52-58.
Organisms: Rattus norvegicus
Substrates and products: ATP + citrate + CoA -> ADP + phosphate + acetyl-CoA + oxaloacetate
Inhibitors (-): (4S)-hydroxycitrate
Ki: 0.00005 mM for (4S)-hydroxycitrate (phospho-form of enzyme); 0.00007 mM for (4S)-hydroxycitrate (dephospho-form of enzyme)
KM: 0.054 mM for ATP (phosphoenzyme in Hepes buffer, pH 7.6); 0.208 mM for ATP (dephosphoenzyme in Tris-HCl buffer, pH 8.7); 0.222 mM for ATP (phosphoenzyme in Tris-HCl buffer, pH 8.7); 0.292 mM for ATP (dephosphoenzyme in Hepes buffer, pH 7.6)
Localisation: mitochondrion (the enzyme tends to associate with the mitochondria)
Source tissue: liver
Post-translational modification: side-chain modification (phosphoprotein)
Thermal stability: 40 °C (30 min, protein concentration of 0.25 mg/ml, phosphorylated and dephosphorylated form of enzyme, stable); 45 °C (10 min, protein concentration of 0.16 mg/ml, phosphorylated and dephosphorylated form of enzyme, 50% loss of activity)

Janski, A.M.; Cornell, N.W. Association of ATP citrate lyase with mitochondria (1980), Biochem. Biophys. Res. Commun., 92, 305-312.
Organisms: Rattus norvegicus
Substrates and products: ATP + citrate + CoA -> ADP + phosphate + acetyl-CoA + oxaloacetate
Localisation: mitochondrion (the enzyme tends to associate with the mitochondria); less than 3% of the enzyme is cytosolic

Hoffmann, G.E.; Schiessl, J.; Weiss, L. ATP citrate (pro-3S)-lyase in the rat; two-step purification procedure, properties, organ distribution (1979), Hoppe-Seyler's Z. Physiol. Chem., 360, 1445-1451.
Organisms: Rattus norvegicus
Substrates and products: ATP + citrate + CoA -> ADP + phosphate + acetyl-CoA + oxaloacetate
Activators (+): acetate (activates); Cl- (activates); HCO3- (activates)
KM: 0.003 mM for CoA; 0.3 mM for ATP
Source tissue: adipose tissue; liver; no measurable activity in heart, skeletal muscle, and kidney
Purification: liver enzyme

Fritsch, H.; Beevers, H. ATP citrate lyase from germinating castor bean endosperm (1979), Plant Physiol., 63, 687-691.
Organisms: Ricinus communis
Natural substrates and products: ATP + citrate + CoA -> ADP + phosphate + acetyl-CoA + oxaloacetate (possibly plays a role in providing acetyl-CoA for lipid biosynthesis)
Substrates and products: ATP + citrate + CoA -> ADP + phosphate + acetyl-CoA + oxaloacetate (specific for ATP); ATP + citrate + CoA -> ADP + phosphate + acetyl-CoA + oxaloacetate (specific for CoA)
Localisation: plastid (endosperm tissue)
Source tissue: seedling (maximal activity in 4-day-old to 5-day-old seedlings)
Molecular weight: 400000 Da (gel filtration)
pH optimum: 7.5
pH range: 6.9-8.3 (pH 6.9: about 45% of maximal activity, pH 8.3: about 50% of maximal activity)
Stability: citrate and glycerol stabilize
Storage: -20°C, stable

Linn, T.; Srere, P.A. Identification of ATP citrate lyase as a phosphoprotein (1979), J. Biol. Chem., 254, 1691-1698.
Organisms: Rattus norvegicus
Substrates and products: ATP + citrate + CoA -> ADP + phosphate + acetyl-CoA + oxaloacetate
Source tissue: liver
Post-translational modification: side-chain modification (phosphoprotein); side-chain modification (structural phosphate behaves as a serine phosphate); side-chain modification (contains 2 mol phosphate per mol of tetramer)
Subunits: tetramer (4 * 110000, SDS-PAGE)
Molecular weight: 110000 Da (4 * 110000, SDS-PAGE)
Purification: liver enzyme

Singh, M.; Richards, E.G.; Mukherjee, A.; Srere, P.A. Structure of ATP citrate lyase from rat liver. Physicochemical studies and proteolytic modification (1976), J. Biol. Chem., 251, 5242-5250.
Organisms: Rattus norvegicus
Substrates and products: ATP + citrate + CoA -> ADP + phosphate + acetyl-CoA + oxaloacetate
Source tissue: liver
Subunits: tetramer (4 * 12000, gel filtration in presence of 6 M guanidinium chloride)
Molecular weight: 12000 Da (4 * 12000, gel filtration in presence of 6 M guanidinium chloride); 440000 Da (equilibrium sedimentation)
Stability: chymotrypsin and pronase treatment inactivates, trypsin does not affect the enzyme

Osterlund, B.; Bridger, W.A. Effect of a peptide stabilizing factor on liver ATP citrate lyase (1977), Biochem. Biophys. Res. Commun., 76, 1-8.
Organisms: Rattus norvegicus
Natural substrates and products: ATP + citrate + CoA -> ADP + phosphate + acetyl-CoA + oxaloacetate (the enzyme is responsible for production of cytoplasmic acetyl-CoA for lipogenesis)
Substrates and products: ATP + citrate + CoA -> ADP + phosphate + acetyl-CoA + oxaloacetate
Source tissue: liver
Stability: a peptide factor stabilizes

Mahlen, A. Purification and some properties of ATP citrate lyase from Penicillium spiculisporum (1973), Eur. J. Biochem., 36, 342-346.
Organisms: Talaromyces trachyspermus
Substrates and products: ATP + citrate + CoA -> ADP + phosphate + acetyl-CoA + oxaloacetate; N6-etheno-adenosine triphosphate + citrate + CoA -> N6-etheno-adenosine diphosphate + phosphate + acetyl-CoA + oxaloacetate
Metals and ions: Co2+ (can partially replace Mg2+); Mg2+ (required); Mn2+ (can partially replace Mg2+)
KM: 0.001-0.003 mM for CoA; 0.09 mM for ATP; 0.18 mM for citrate; 0.18 mM for N6-etheno-adenosine triphosphate
Molecular weight: 200000 Da (above, gel filtration)
pH optimum: 8
pH range: 7-8.8 (about 50% of maximal activity at pH 7.0 and at pH 8.8)

Lenz, H.; Buckel, W.; Wunderwald, P.; Biedermann, G.; Buschmeier, V.; Eggerer, H.; Cornforth, J.W.; Redmond, J.W.; Mallaby, R. Stereochemistry of si-citrate synthase and ATP-citrate-lyase reactions (1971), Eur. J. Biochem., 24, 207-215.
Organisms: Gallus gallus
Reaction and mechanism: ADP + phosphate + acetyl-CoA + oxaloacetate = ATP + citrate + CoA (cleaves citrate with inversion of configuration)
Substrates and products: ATP + citrate + CoA -> ADP + phosphate + acetyl-CoA + oxaloacetate (cleaves citrate with inversion of configuration)
Source tissue: liver

Pentyala, S.N.; Benjamin, W.B. Effect of oxaloacetate and phosphorylation on ATP-citrate lyase activity (1995), Biochemistry, 34, 10961-10969.
Organisms: Rattus norvegicus
Substrates and products: ATP + citrate + CoA -> ADP + phosphate + acetyl-CoA + oxaloacetate
Inhibitors (-): oxaloacetate
Source tissue: liver
Post-translational modification: side-chain modification (phosphoprotein); side-chain modification (citrate lyase phosphorylation by cAMP-dependent protein kinase or this kinase plus glycogen synthase kinase-3 decreases the maximal velocity whereas the apparent Km for citrate is unchanged)

Rider, C.C.; Wilson, A.P. Inhibition of liver ATP citrate lyase in the presence of L-glutamate (1985), Biochem. Soc. Trans., 13, 152-153.
Organisms: Rattus norvegicus
Natural substrates and products: ATP + citrate + CoA -> ADP + phosphate + acetyl-CoA + oxaloacetate (the enzyme is engaged in the transport of acetyl groups from mitochondria to cytosol. On the metabolic pathway from carbohydrate to lipid it is the first enzyme which is exclusively biosynthetic)
Substrates and products: ATP + citrate + CoA -> ADP + phosphate + acetyl-CoA + oxaloacetate
Inhibitors (-): Glu (10 mM, inhibition is unlikely to be due to any direct interaction of L-Glu and ATP citrate lyase)
Source tissue: liver

Choi, J.W.; Kim, K.S.; Park, S.W.; Whang, S.K.; Kim, Y.S. Purification of ATP-citrate lyase in rat liver and molecular cloning of its cDNA (1991), Korean J. Biochem., 23, 223-230.
Organisms: Rattus norvegicus
Substrates and products: ATP + citrate + CoA -> ADP + phosphate + acetyl-CoA + oxaloacetate
Purification: liver enzyme

Dolle, R.E.; McNair, D.; Hughes, M.J.; Kruse, J.I.; Eggelston, D.; Saxty, B.A.; Wells, T.N.C.; Groot, P.H.E. ATP-citrate lyase as a target for hypolipidemic intervention. Sulfoximine and 3-hydroxy-beta-lactam containing analogues of citric acid as potential tight-binding inhibitors (1992), J. Med. Chem., 35, 4875-4884.
Organisms: Rattus norvegicus
Substrates and products: ATP + citrate + CoA -> ADP + phosphate + acetyl-CoA + oxaloacetate
Inhibitors (-): 2-hydroxy-2-[(S-methylsulfonimidoyl)methyl]butanedioic acid (weak, reversible)
Source tissue: liver

Wahlund, T.M.; Tabita, F.R. The reductive tricarboxylic acid cycle of carbon dioxide assimilation: initial studies and purification of ATP-citrate lyase from the green sulfur bacterium Chlorobium tepidum (1997), J. Bacteriol., 179, 4859-4867.
Organisms: Chlorobaculum tepidum
Natural substrates and products: ATP + citrate + CoA -> ADP + phosphate + acetyl-CoA + oxaloacetate (key enzyme of CO2 fixation by reductive tricarboxylic acid)
Substrates and products: ATP + citrate + CoA -> ADP + phosphate + acetyl-CoA + oxaloacetate
Metals and ions: Mg2+ (Km: 4 mM); Mn2+ (85% of the activation with Mg2+)
KM: 0.024 mM for CoA; 0.21 mM for citrate; 0.31 mM for ATP
Specific activity: 5.6 µmol/min/mg
Post-translational modification: side-chain modification (phosphoprotein); side-chain modification (phosphorylation occurs on a His residue at the active site)
Subunits: tetramer (4 * 135000, SDS-PAGE)
Molecular weight: 135000 Da (4 * 135000, SDS-PAGE); 550000 Da (gel filtration)
pH optimum: 8.5
Temperature optimum: 48 °C
Temperature range: 20-57 °C (20°C: about 45% of maximal activity, pH 57°C: about 30% of maximal activity)
pH stability: 7-7.2 (maximal stability)
Thermal stability: 65 °C (loss of activity after 5 min without addition of citrate, loss of activity after 20 min in presence of citrate)

Krivanek, J.; Novakova, L. ATP-citrate lyase is another enzyme the histidine phosphorylation of which is inhibited by vanadate (1991), FEBS Lett., 282, 32-34.
Organisms: Rattus norvegicus
Substrates and products: ATP + citrate + CoA -> ADP + phosphate + acetyl-CoA + oxaloacetate
Source tissue: liver
Post-translational modification: side-chain modification (phosphoprotein); side-chain modification (histidine phosphorylation of ATP-citrate lyase is inhibited by vanadate)
Subunits: x * 125000, SDS-PAGE
Molecular weight: 125000 Da (x * 125000, SDS-PAGE)

Ishii, M.; Igarashi, Y.; Kodama, T. Purification and characterization of ATP:citrate lyase from Hydrogenobacter thermophilus TK-6 (1989), J. Bacteriol., 171, 1788-1792.
Organisms: Hydrogenobacter thermophilus, Hydrogenobacter thermophilus TK-6 / IAM 12695
Substrates and products: ADP + phosphate + acetyl-CoA + oxaloacetate <=> ATP + citrate + CoA [Hydrogenobacter thermophilus, Hydrogenobacter thermophilus TK-6 / IAM 12695]; ATP + citrate + CoA <=> ADP + phosphate + acetyl-CoA + oxaloacetate (the synthase activity is less than 0.5% of the ATP:citrate lyase activity) [Hydrogenobacter thermophilus, Hydrogenobacter thermophilus TK-6 / IAM 12695]; dATP + citrate + CoA -> dADP + phosphate + acetyl-CoA + oxaloacetate [Hydrogenobacter thermophilus, Hydrogenobacter thermophilus TK-6 / IAM 12695]; GTP + citrate + CoA -> GDP + phosphate + acetyl-CoA + oxaloacetate [Hydrogenobacter thermophilus, Hydrogenobacter thermophilus TK-6 / IAM 12695]
Metals and ions: Mg2+ (Mn2+ or Mg2+ required) [Hydrogenobacter thermophilus]; Mg2+ (Km: 8 mM MgCl2) [Hydrogenobacter thermophilus]; Mn2+ (Mn2+ or Mg2+ required) [Hydrogenobacter thermophilus]
Inhibitors (-): ADP [Hydrogenobacter thermophilus]; dATP [Hydrogenobacter thermophilus]
KM: 0.0408 mM for CoA [Hydrogenobacter thermophilus]; 0.65 mM for ATP [Hydrogenobacter thermophilus]; 6.25 mM for citrate [Hydrogenobacter thermophilus]
Specific activity: 26.7 µmol/min/mg [Hydrogenobacter thermophilus]
Subunits: hexamer (6 * 43000, SDS-PAGE) [Hydrogenobacter thermophilus]
Molecular weight: 43000 Da (6 * 43000, SDS-PAGE) [Hydrogenobacter thermophilus]; 260000 Da (gel filtration) [Hydrogenobacter thermophilus]
pH optimum: 6.7-6.9 [Hydrogenobacter thermophilus]
Temperature optimum: 80 °C [Hydrogenobacter thermophilus]
pH stability: 5-11 (stable) [Hydrogenobacter thermophilus]
Thermal stability: 80 °C (stable up to) [Hydrogenobacter thermophilus]; 95 °C (30 min, more than 90% loss of activity in absence of citrate, less than 10% loss of activity in presence of citrate) [Hydrogenobacter thermophilus]

Wells, T.N.C.; Saxty, B.A. Redox control of catalysis in ATP-citrate lysate from rat liver (1992), Eur. J. Biochem., 204, 249-255.
Organisms: Rattus norvegicus
Substrates and products: ATP + citrate + CoA -> ADP + phosphate + acetyl-CoA + oxaloacetate
Inhibitors (-): 3,3,14,14-tetramethylhexadecanedioic acid (i.e. Medica-16); GSSG (inactivation involves formation of a protein-protein disulfide rather than a protein-glutathione complex)
KM: 0.0042 mM for CoA; 0.11 mM for citrate; 0.2 mM for ATP
Source tissue: liver
Oxidation stability: the enzyme is in equilibrium between an oxidized inactive form and a reduced active form

Wells, T.N.C. ATP-citrate lyase from rat liver. Characterisation of the citryl-enzyme complexes (1991), Eur. J. Biochem., 199, 163-168.
Organisms: Rattus norvegicus
Reaction and mechanism: ADP + phosphate + acetyl-CoA + oxaloacetate = ATP + citrate + CoA (mechanism); ADP + phosphate + acetyl-CoA + oxaloacetate = ATP + citrate + CoA (in the absence of the CoA acceptor, the enzyme contains a freely diffusible highly reactive intermediate, with similar properties to other high-free-energy phosphotransfer intermediates such as aminoacyl adenylates)
Substrates and products: ATP + citrate + CoA -> ADP + phosphate + acetyl-CoA + oxaloacetate
Stability: ATP and citrate stabilize
Storage: -20°C, stable

Wagner, P.D.; Vu, N.D. Phosphorylation of ATP-citrate lyase by nucleoside diphosphate kinase (1995), J. Biol. Chem., 270, 21758-21764.
Organisms: Rattus norvegicus
Substrates and products: ATP + citrate + CoA -> ADP + phosphate + acetyl-CoA + oxaloacetate
Specific activity: 3 µmol/min/mg
Source tissue: liver
Post-translational modification: side-chain modification (the phosphorylation occurs by a direct transfer of a phosphoryl group from the catalytic His of nucleoside diphosphate kinase to a His on the ATP-citrate lyase)
Purification: liver enzyme; partial

Yu, K.T.; Benjamin, W.B.; Ramakrishna, S.; Khalaf, N.; Czech, M.P. An insulin-sensitive cytosolic protein kinase accounts for the regulation of ATP citrate-lyase phosphorylation (1990), Biochem. J., 268, 539-545.
Organisms: Rattus norvegicus
Substrates and products: ATP + citrate + CoA -> ADP + phosphate + acetyl-CoA + oxaloacetate
Source tissue: liver
Post-translational modification: side-chain modification (phosphorylation on Ser residues by a cytosolic kinase, insulin enhances the Ser phosphorylation by 2-3-fold)

Adams, I.P.; Dack, S.; Dickinson, F.M.; Midgley, M.; Ratledge, C. ATP: citrate lyase from Aspergillus nidulans (1997), Biochem. Soc. Trans., 25, S670.
Organisms: Aspergillus nidulans, Aspergillus nidulans R21
Substrates and products: ATP + citrate + CoA -> ADP + phosphate + acetyl-CoA + oxaloacetate [Aspergillus nidulans, Aspergillus nidulans R21]
Specific activity: 19.6 µmol/min/mg [Aspergillus nidulans]
Subunits: x * 55000 + x * 70000, may have hexameric structure, SDS-PAGE [Aspergillus nidulans]
Molecular weight: 55000 Da (x * 55000 + x * 70000, may have hexameric structure, SDS-PAGE) [Aspergillus nidulans]; 70000 Da (x * 55000 + x * 70000, may have hexameric structure, SDS-PAGE) [Aspergillus nidulans]; 380000-385000 Da (equilibrium sedimentation) [Aspergillus nidulans]; 480000 Da (more than 480000 Da, gel filtration) [Aspergillus nidulans]

Shashi, K.; Bachhawat, A.K.; Joseph, R. ATP:citrate lyase of Rhodotorula gracilis: purification and properties (1990), Biochim. Biophys. Acta, 1033, 23-30.
Organisms: Rhodotorula toruloides
Substrates and products: ATP + citrate + CoA -> ADP + phosphate + acetyl-CoA + oxaloacetate
Activators (+): NH4+ (stimulates)
Inhibitors (-): ADP (1 mM); AMP (1 mM); D-glucose 6-phosphate; Glu; lauroyl-CoA; myristoyl-CoA; oleoyl-CoA; palmitoyl-CoA; stearoyl-CoA
KM: 0.175 mM for ATP; 1.25 mM for citrate (0.2 M Tris-HCl buffer containing 0.25 M KCl); 2.63 mM for citrate (in 0.1 M Tris-HCl buffer); 3.44 mM for citrate (in Tris-acetate buffer)
Subunits: tetramer (4 * 120000, the two minor proteins 51000 Da and 49000 Da can be the result of proteolytic cleavage of ATP:citrate lyase by an endogenous trypsin-like proteinase)
Molecular weight: 120000 Da (4 * 120000, the two minor proteins 51000 Da and 49000 Da can be the result of proteolytic cleavage of ATP:citrate lyase by an endogenous trypsin-like proteinase); 520000 Da (gel filtration)
pH optimum: 8.4
Temperature optimum: 37 °C
Storage: -20°C, 20% glycerol, stable up to 2 months

Adams, I.P.; Dack, S.; Dickinson, F.M.; Ratledge, C. The distinctiveness of ATP:citrate lyase from Aspergillus nidulans (2002), Biochim. Biophys. Acta, 1597, 36-41.
Organisms: Aspergillus nidulans
Natural substrates and products: ATP + citrate + CoA -> ADP + phosphate + acetyl-CoA + oxaloacetate (the enzyme is regulated by the carbon source present in the medium)
Substrates and products: ATP + citrate + CoA -> ADP + phosphate + acetyl-CoA + oxaloacetate
Inhibitors (-): ADP (2 mM, 82% inhibition); D-fructose 2,6-diphosphate (18% inhibition); L-Leu (2 mM, 20% inhibition); malonyl-CoA (0.4 mM, 70% inhibition)
Specific activity: 19.6 µmol/min/mg
Molecular weight: 371000 Da (equilibrium sedimentation); 550000 Da (gel filtration)

Tosukhowong, P.; Borvonpadungkitti, S.; Prasongwatana, V.; Tungsanga, K.; Jutuporn, S.; Dissayabutr, T.; Reungjui, S.; Sriboonlue, P. Urinary citrate excretion in patients with renal stone: roles of leucocyte ATP citrate lyase activity and potassium salts therapy (2002), Clin. Chim. Acta, 325, 71-78.
Organisms: Homo sapiens
Substrates and products: ATP + citrate + CoA -> ADP + phosphate + acetyl-CoA + oxaloacetate
Source tissue: leukocyte
Application: medicine (renal stone patients have low urinary citrate excretion with high leukocyte ATP citrate (pro-3S)-lyase activity. In Northeast Thailand, low potassium status and a high carbohydrate and low fat diet may cause the increased enzyme activity. Hypokaliuria and high leukocyte ATP citrate (pro-3S)-lyase activity can be corrected by potassium-sodium citrate salt therapy)

Ki, S.W.; Ishigami, K.; Kitahara, T.; Kasahara, K.; Yoshida, M.; Horinouchi, S. Radicicol binds and inhibits mammalian ATP citrate lyase (2000), J. Biol. Chem., 275, 39231-39236.
Organisms: Homo sapiens, Rattus norvegicus
Substrates and products: ATP + citrate + CoA -> ADP + phosphate + acetyl-CoA + oxaloacetate [Homo sapiens, Rattus norvegicus]
Inhibitors (-): radicicol (noncompetitive) [Rattus norvegicus]; radicicol biotinylated at the C-17 position (no inhibition with the derivative biotinylated at the C-18 position) [Rattus norvegicus]
Source tissue: HeLa cell [Homo sapiens]; liver [Homo sapiens, Rattus norvegicus]

Potapova, I.A.; El-Maghrabi, M.R.; Doronin, S.V.; Benjamin, W.B. Phosphorylation of recombinant human ATP:citrate lyase by cAMP-dependent protein kinase abolishes homotropic allosteric regulation of the enzyme by citrate and increases the enzyme activity. Allosteric activation of ATP:citrate lyase by phosphorylated sugars (2000), Biochemistry, 39, 1169-1179.
Organisms: Homo sapiens, Rattus norvegicus
Substrates and products: ATP + citrate + CoA -> ADP + phosphate + acetyl-CoA + oxaloacetate [Homo sapiens, Rattus norvegicus]
Activators (+): D-fructose 1,6-diphosphate (activates) [Homo sapiens]; D-fructose 2,6-diphosphate (activates) [Homo sapiens]; D-fructose 6-phosphate (potent activator of the unphosphorylated recombinant enzyme, half-maximal activation at 0.16 mM) [Homo sapiens]; D-glucose 1-phosphate (activates) [Homo sapiens]; D-glucose 6-phosphate (activates) [Homo sapiens]; D-ribulose 5-phosphate (activates) [Homo sapiens]; D-xylulose 5-phosphate (activates) [Homo sapiens]; phosphoenolpyruvate (activates) [Homo sapiens]
KM: Km-value for phosphorylated enzyme forms [Homo sapiens]; 2.59 mM for CoA [Homo sapiens]; 41 mM for ATP [Homo sapiens]
Specific activity: 2 µmol/min/mg (recombinant enzyme) [Homo sapiens]
Post-translational modification: phosphoprotein (phosphorylation of recombinant human ATP:citrate lyase by cAMP-dependent protein kinase abolishes homotropic allosteric regulation of the enzyme by citrate and increases the enzyme activity. Cyclic AMP-dependent protein kinase catalyzes the incorporation of 1 mol of phosphate per mol of enzyme homotetramer, and glycogen synthase kinase-3 incorporated an additional 2 mol of phosphate into the phosphorylated protein) [Homo sapiens]
Subunits: x * 120000, SDS-PAGE [Homo sapiens]
Molecular weight: 120000 Da (x * 120000, SDS-PAGE) [Homo sapiens]; 480000 Da (velocity sedimentation) [Homo sapiens]
Thermal stability: 30 °C (4 h, stable) [Homo sapiens]
Storage: -20°C, 1 year, stable [Homo sapiens]
Cloning: expression in Escherichia coli [Homo sapiens, Rattus norvegicus]
Purification: recombinant enzyme [Homo sapiens]